ModelSEED biochemistry: compounds

sambubiose (cpd46096): formula C11H20O10, charge 0, mass 312.273; SMILES OC[C@H]1O[C@@H](O)[C@H](O[C@@H]2OC[C@@H](O)[C@H](O)[C@H]2O)[C@@H](O)[C@@H]1O; InChIKey BUEBVQCTEJTADB-IGQSMMPPSA-N; synonyms 2-O-beta-D-xylopyranosyl-beta-D-glucopyranose; beta-D-Xylp-(1->2)beta-D-Glcp; beta-D-xylosyl-(1->2)beta-D-glucose; MetaCyc CPD-25371
alpha-L-fucopyranosyl-(1->3)-N-acetyl-D-glucosamine (cpd46097): formula C14H25NO10, charge 0, mass 367.352; SMILES CC(=O)N[C@H]1C(O)O[C@H](CO)[C@@H](O)[C@@H]1O[C@@H]1O[C@@H](C)[C@@H](O)[C@@H](O)[C@@H]1O; InChIKey TUXVLTYUDHJDAL-SFHUXEFOSA-N; synonyms 3-O-alpha-L-fucopyranosyl-(1->6)-N-acetyl-D-glucosamine; 3-O-alpha-L-fucopyranosyl-N-acetyl-D-glucosamine; alpha-L-Fucp-(1->3)-D-GlcNAc; MetaCyc CPD197R-8; reaction: H2O + alpha-L-fucopyranosyl-(1->3)-N-acetyl-D-glucosamine => N-Acetyl-D-glucosamine + L-Fucose (rxn59585)
beta-L-Arap-(1->3)-L-Araf (cpd46099): formula C10H18O9, charge 0, mass 282.247; SMILES OC[C@@H]1OC(O)[C@H](O)[C@H]1O[C@H]1OC[C@H](O)[C@H](O)[C@H]1O; InChIKey AOVDHCCICQVEGR-VBGMRAOZSA-N; MetaCyc CPD-24486; reaction: H2O + a beta-L-Arap-(1->3)-alpha-L-Ara-[arabinogalactan] <=> a cleaved type II arabinogalactan + beta-L-Arap-(1->3)-L-Araf (rxn60528)
alpha-L-fucopyranosyl-(1->6)-D-galactopyranose (cpd46100): formula C12H22O10, charge 0, mass 326.3; SMILES C[C@@H]1O[C@@H](OC[C@H]2OC(O)[C@H](O)[C@@H](O)[C@H]2O)[C@@H](O)[C@H](O)[C@@H]1O; InChIKey OVVGHDNPYGTYIT-BPWKZVFASA-N; synonyms 6-O-alpha-L-fucopyranosyl-(1->6)-D-galactopyranose; 6-O-alpha-L-fucopyranosyl-D-galactopyranose; alpha-L-Fucp-(1->6)-D-Galp; MetaCyc CPD-23668; reaction: H2O + alpha-L-fucopyranosyl-(1->6)-D-galactopyranose <=> Galactose + L-Fucose (rxn57016)
Escherichia coli serotype O:9 O antigen repeat unit (cpd46102): formula C30H52O26, charge 0, mass 828.725; SMILES OC[C@H]1O[C@H](O[C@@H]2[C@H](O)[C@@H](O[C@@H]3[C@@H](O[C@@H]4[C@@H](O[C@H]5[C@@H](O)[C@H](O)[C@@H](CO)O[C@@H]5O)O[C@H](CO)[C@@H](O)[C@@H]4O)O[C@H](CO)[C@@H](O)[C@@H]3O)O[C@H](CO)[C@H]2O)[C@@H](O)[C@@H](O)[C@@H]1O; InChIKey QEILDJFXFAIOMK-QXXLTTKNSA-N; synonyms alpha-D-Man-(1->3)-[alpha-D-Man-(1->2)]3-alpha-D-Man; alpha-D-mannosyl-(1->3)-[alpha-D-mannosyl-(1->2)]3-alpha-D-mannose; MetaCyc CPD-24286
beta-D-xylosyl-(1->4)-[4-O-methyl-alpha-D-glucuronosyl-(1->2)]-beta-D-xylosyl-(1->4)-beta-D-xylosyl-(1->4)-D-xylose (cpd46103): formula C27H43O23, charge -1, mass 735.623; SMILES CO[C@H]1[C@H](O)[C@@H](O)[C@@H](O[C@H]2[C@H](O[C@@H]3CO[C@@H](O[C@@H]4COC(O)[C@H](O)[C@H]4O)[C@H](O)[C@H]3O)OC[C@@H](O[C@@H]3OC[C@@H](O)[C@H](O)[C@H]3O)[C@@H]2O)O[C@@H]1C(=O)[O-]; InChIKey QBFCZPCVNQZCFJ-QDRZHKRBSA-M; synonyms XU4m2XX; MetaCyc CPD-25628; reaction: H2O + a 4-O-methyl-D-glucurono-D-xylan <=> beta-D-xylosyl-(1->4)-[4-O-methyl-alpha-D-glucuronosyl-(1->2)]-beta-D-xylosyl-(1->4)-beta-D-xylosyl-(1->4)-D-xylose (rxn60332)
beta-(1->2)-glucopentaose (cpd46104): formula C30H52O26, charge 0, mass 828.725; SMILES OC[C@H]1O[C@@H](O[C@H]2[C@H](O[C@H]3[C@H](O[C@H]4[C@H](O[C@H]5C(O)O[C@H](CO)[C@@H](O)[C@@H]5O)O[C@H](CO)[C@@H](O)[C@@H]4O)O[C@H](CO)[C@@H](O)[C@@H]3O)O[C@H](CO)[C@@H](O)[C@@H]2O)[C@H](O)[C@@H](O)[C@@H]1O; InChIKey LPUCVGTXBQBBNA-DQEKYIGCSA-N; synonyms beta-D-Glc-(1->2)-beta-D-Glc-(1->2)-beta-D-Glc-(1->2)-beta-D-Glc-(1->2)-D-Glc; MetaCyc CPD-22685; reaction: H2O + beta-(1->2)-glucopentaose <=> Sophorose + beta-(1->2)-glucotriose (rxn57955)
ferroheme aS (cpd46105): formula C54H62FeN4O6, charge -2, mass 918.954; SMILES C=CC1=C(C)C2=[N+]3C1=Cc1c(C)c(CCC(=O)[O-])c4[n]1[Fe-2]31[n]3c(c(C)c([C@@H](O)CC/C=C(\C)CC/C=C(\C)CC/C=C(\C)CCC=C(C)C)c3=C2)=CC2=[N+]1C(=C4)C(CCC(=O)[O-])=C2C=O; InChIKey ZJCAXRLRBJKRCZ-PVMNYXOSSA-M; MetaCyc CPD-22275
beta-D-xylosyl-(1->4)-[4-O-methyl-alpha-D-glucuronosyl-(1->2)]-beta-D-xylosyl-(1->4)-D-xylose (cpd46107): formula C22H35O19, charge -1, mass 603.507; SMILES CO[C@H]1[C@H](O)[C@@H](O)[C@@H](O[C@H]2[C@H](O[C@@H]3COC(O)[C@H](O)[C@H]3O)OC[C@@H](O[C@@H]3OC[C@@H](O)[C@H](O)[C@H]3O)[C@@H]2O)O[C@@H]1C(=O)[O-]; InChIKey IBPXPPHZZQVGHN-NREUCUKASA-M; synonyms XU4m2X; MetaCyc CPD-25626
beta-(1->2)-glucotetraose (cpd46108): formula C24H42O21, charge 0, mass 666.583; SMILES OC[C@H]1O[C@@H](O[C@H]2[C@H](O[C@H]3[C@H](O[C@H]4C(O)O[C@H](CO)[C@@H](O)[C@@H]4O)O[C@H](CO)[C@@H](O)[C@@H]3O)O[C@H](CO)[C@@H](O)[C@@H]2O)[C@H](O)[C@@H](O)[C@@H]1O; InChIKey RVKKLZMEZUGKOE-KGUZVYKUSA-N; synonyms beta-D-glucopyranosyl-(1->2)-beta-D-glucopyranosyl-(1->2)-beta-D-glucopyranosyl-(1->2)-D-glucopyranose; MetaCyc CPD-22684; reaction: H2O + beta-(1->2)-glucotetraose <=> 2 Sophorose (rxn60476)
1F-fructofuranosylnystose (cpd46110): formula C30H52O26, charge 0, mass 828.725; SMILES OC[C@H]1O[C@@](CO)(OC[C@@]2(OC[C@@]3(OC[C@@]4(O[C@H]5O[C@H](CO)[C@@H](O)[C@H](O)[C@H]5O)O[C@H](CO)[C@@H](O)[C@@H]4O)O[C@H](CO)[C@@H](O)[C@@H]3O)O[C@H](CO)[C@@H](O)[C@@H]2O)[C@@H](O)[C@@H]1O; InChIKey QNTKVQQLMHZOKP-NEJDVEAASA-N; synonyms beta-D-Fruf-(2->1)beta-D-Fruf-(2->1)-beta-D-Fruf-(2->1)-beta-D-Fruf-(2<->1)-alpha-D-Glup; beta-D-fructofuranosyl-(2->1)-beta-D-fructofuranosyl-(2->1)-beta-D-fructofuranosyl-(2->1)-beta-D-fructofuranosyl alpha-D-glucopyranoside; fructosylnystose; MetaCyc CPD-24817
ustilagic acid (cpd46111): formula C33H55O17R2, charge -1; SMILES *C(O)CC(=O)O[C@H]1[C@H](O[C@H]2[C@H](O)[C@@H](O)[C@H](OCC(O)CCCCCCCCCCCCC(*)C(=O)[O-])O[C@@H]2COC(C)=O)O[C@H](CO)[C@@H](O)[C@@H]1O; synonyms cellobiose lipid; MetaCyc CPD-25647
beta-L-allofuranose (cpd46112): formula C6H12O6, charge 0, mass 180.157; SMILES OC[C@H](O)[C@@H]1O[C@H](O)[C@@H](O)[C@H]1O; InChIKey AVVWPBAENSWJCB-GNFDWLABSA-N; MetaCyc CPD-24979
alpha-L-allofuranose (cpd46113): formula C6H12O6, charge 0, mass 180.157; SMILES OC[C@H](O)[C@@H]1O[C@@H](O)[C@@H](O)[C@H]1O; InChIKey AVVWPBAENSWJCB-BYIBVSMXSA-N; MetaCyc CPD-24978
alpha-L-allopyranose (cpd46114): formula C6H12O6, charge 0, mass 180.157; SMILES OC[C@@H]1O[C@@H](O)[C@@H](O)[C@@H](O)[C@H]1O; InChIKey WQZGKKKJIJFFOK-GKFJPSPNSA-N; MetaCyc CPD-24975
beta-L-allopyranose (cpd46115): formula C6H12O6, charge 0, mass 180.157; SMILES OC[C@@H]1O[C@H](O)[C@@H](O)[C@@H](O)[C@H]1O; InChIKey WQZGKKKJIJFFOK-RUTHBDMASA-N; MetaCyc CPD-24976
beta-L-talofuranose (cpd46117): formula C6H12O6, charge 0, mass 180.157; SMILES OC[C@H](O)[C@H]1O[C@H](O)[C@H](O)[C@@H]1O; InChIKey AVVWPBAENSWJCB-YJRYQGEOSA-N; MetaCyc CPD-25020
alpha-L-talofuranose (cpd46118): formula C6H12O6, charge 0, mass 180.157; SMILES OC[C@H](O)[C@H]1O[C@@H](O)[C@H](O)[C@@H]1O; InChIKey AVVWPBAENSWJCB-HGVZOGFYSA-N; MetaCyc CPD-25019
alpha-L-talopyranose (cpd46119): formula C6H12O6, charge 0, mass 180.157; SMILES OC[C@@H]1O[C@@H](O)[C@H](O)[C@H](O)[C@@H]1O; InChIKey WQZGKKKJIJFFOK-YDMGZANHSA-N; MetaCyc CPD-25017
beta-L-talopyranose (cpd46120): formula C6H12O6, charge 0, mass 180.157; SMILES OC[C@@H]1O[C@H](O)[C@H](O)[C@H](O)[C@@H]1O; InChIKey WQZGKKKJIJFFOK-BSQWINAVSA-N; MetaCyc CPD-25018
beta-L-altropyranose (cpd46121): formula C6H12O6, charge 0, mass 180.157; SMILES OC[C@@H]1O[C@H](O)[C@H](O)[C@@H](O)[C@H]1O; InChIKey WQZGKKKJIJFFOK-XKTQNOIPSA-N; MetaCyc CPD-24982
alpha-L-altropyranose (cpd46122): formula C6H12O6, charge 0, mass 180.157; SMILES OC[C@@H]1O[C@@H](O)[C@H](O)[C@@H](O)[C@H]1O; InChIKey WQZGKKKJIJFFOK-FQJSGBEDSA-N; MetaCyc CPD-24981
alpha-L-altrofuranose (cpd46123): formula C6H12O6, charge 0, mass 180.157; SMILES OC[C@H](O)[C@@H]1O[C@@H](O)[C@H](O)[C@H]1O; InChIKey AVVWPBAENSWJCB-SXUWKVJYSA-N; MetaCyc CPD-24983
beta-L-altrofuranose (cpd46124): formula C6H12O6, charge 0, mass 180.157; SMILES OC[C@H](O)[C@@H]1O[C@H](O)[C@H](O)[C@H]1O; InChIKey AVVWPBAENSWJCB-KGJVWPDLSA-N; MetaCyc CPD-24984
alpha-D-Gal-(1->6)-alpha-D-Gal-(1->4)-[beta-D-Glc-(1->3)]-alpha-D-GalNAc-(1->3)-6-O-acetyl-alpha-D-GalNAc-diphospho-ditrans,octacis-undecaprenol (cpd46127): formula C91H148N2O33P2, charge -2, mass 1860.111; SMILES CC(=O)N[C@H]1[C@@H](O[C@H]2[C@@H](O)[C@@H](COC(C)=O)O[C@H](OP(=O)([O-])OP(=O)([O-])OC/C=C(/C)CC/C=C(/C)CC/C=C(/C)CC/C=C(/C)CC/C=C(/C)CC/C=C(/C)CC/C=C(/C)CC/C=C(/C)CC/C=C(\C)CC/C=C(\C)CCC=C(C)C)[C@@H]2NC(C)=O)O[C@H](CO)[C@H](O[C@H]2O[C@H](CO[C@H]3O[C@H](CO)[C@H](O)[C@H](O)[C@H]3O)[C@H](O)[C@H](O)[C@H]2O)[C@@H]1O[C@@H]1O[C@H](CO)[C@@H](O)[C@H](O)[C@H]1O; InChIKey UPZNEIAACJQPOG-KUHOKMPFSA-L; synonyms alpha-D-galactopyranosyl-(1->6)-alpha-D-galactopyranosyl-(1->4)-[beta-D-glucopyranosyl-(1->3)]-N-acetyl-alpha-D-galactosaminyl-(1->3)-6,N-diacetyl-alpha-D-galactosaminyl-diphospho-ditrans,octacis-undecaprenol; MetaCyc CPD-23942; reaction: Acetyl-CoA + alpha-D-Gal-(1->6)-alpha-D-Gal-(1->4)-[beta-D-Glc-(1->3)]-alpha-D-GalNAc-(1->3)-alpha-D-GalNAc-diphospho-ditrans,octacis-undecaprenol <=> CoA + alpha-D-Gal-(1->6)-alpha-D-Gal-(1->4)-[beta-D-Glc-(1->3)]-alpha-D-GalNAc-(1->3)-6-O-acetyl-alpha-D-GalNAc-diphospho-ditrans,octacis-undecaprenol (rxn60684)
(R)-(1-hydroxyethyl)phosphonate (cpd46130): formula C2H6O4P, charge -1, mass 125.041; SMILES C[C@H](O)P(=O)([O-])O; InChIKey ZBURELSAUHPHKC-UWTATZPHSA-M; MetaCyc CPD-22356; reaction: O2 + (R)-(1-hydroxyethyl)phosphonate => Phosphate + Acetate + 2 H+ (rxn57135)
cyclic enterobacterial common antigen (cpd46131): formula C96H144N12O60, charge -4, mass 2426.238; SMILES CC(=O)N[C@@H]1[C@@H]2O[C@H]3[C@H](O)[C@H](NC(C)=O)[C@@H](O[C@@H]4[C@@H](O)[C@@H](O[C@H]5[C@H](O)[C@H](NC(C)=O)[C@H](O[C@H]6[C@H](O)[C@@H](NC(C)=O)[C@@H](O[C@@H]7[C@@H](O)[C@@H](O[C@H]8[C@H](O)[C@H](NC(C)=O)[C@H](O[C@H]9[C@H](O)[C@@H](NC(C)=O)[C@@H](O[C@@H]%10[C@@H](O)[C@@H](O[C@H]%11[C@H](O)[C@H](NC(C)=O)[C@H](O[C@H]%12[C@H](O)[C@@H](NC(C)=O)[C@@H](O[C@@H]%13[C@@H](O)[C@@H](O[C@@H]([C@@H]1O)[C@@H](C(=O)[O-])O2)O[C@H](C)[C@@H]%13NC(C)=O)O[C@@H]%12CO)O[C@@H]%11C(=O)[O-])O[C@H](C)[C@@H]%10NC(C)=O)O[C@@H]9CO)O[C@@H]8C(=O)[O-])O[C@H](C)[C@@H]7NC(C)=O)O[C@@H]6CO)O[C@@H]5C(=O)[O-])O[C@H](C)[C@@H]4NC(C)=O)O[C@@H]3CO; InChIKey FJSSGXYSDUWRAY-RTWIASLOSA-J; synonyms ECAcyc; cyclic ECA; MetaCyc CPD0-2646
Salmonella enterica serotype O:39 O antigen (cpd46132): formula C139H227N6O61P2R, charge -2; SMILES *O[C@H]1[C@@H](O[C@@H]2[C@H](O)[C@@H](O[C@H]3[C@H](O)[C@H](O[C@H]4[C@@H](O)[C@@H](CO)O[C@H](O[C@H]5[C@@H](O[C@@H]6[C@H](O)[C@@H](O[C@H]7[C@H](O)[C@H](O[C@H]8[C@@H](O)[C@@H](CO)O[C@H](O[C@H]9[C@@H](O[C@@H]%10[C@H](O)[C@@H](O[C@H]%11[C@H](O)[C@H](O[C@H]%12[C@@H](O)[C@@H](CO)O[C@H](OP(=O)([O-])OP(=O)([O-])OC/C=C(/C)CC/C=C(/C)CC/C=C(/C)CC/C=C(/C)CC/C=C(/C)CC/C=C(/C)CC/C=C(/C)CC/C=C(/C)CC/C=C(\C)CC/C=C(\C)CCC=C(C)C)[C@@H]%12NC(C)=O)O[C@@H](C)[C@H]%11O)O[C@H](CO)[C@H]%10O)O[C@H](C)[C@@H](O)[C@@H]9NC(C)=O)[C@@H]8NC(C)=O)O[C@@H](C)[C@H]7O)O[C@H](CO)[C@H]6O)O[C@H](C)[C@@H](O)[C@@H]5NC(C)=O)[C@@H]4NC(C)=O)O[C@@H](C)[C@H]3O)O[C@H](CO)[C@H]2O)O[C@H](C)[C@@H](O)[C@@H]1NC(C)=O; synonyms Salmonella enterica group Q O antigen; alpha-(1->2)-[3-acetamido-3-deoxy-alpha-D-quinovosaminyl-(1->3)-alpha-D-mannpyranose-(1->3)-N-acetyl-alpha-D-galactosaminyl]n-diphospho-ditrans,octacis-undecaprenol; alpha-(1->2)-[alpha-D-Qui3NAc-(1->3)-alpha-D-Man-(1->3)-alpha-L-Fuc-(1->3)-alpha-D-GalNAc]n-PP-Und; MetaCyc CPD-24173; reaction: 2 alpha-D-Qui3NAc-(1->3)-alpha-D-Man-(1->3)-alpha-L-Fuc-(1->3)-alpha-D-GalNAc-PP-Und <=> H+ + Bactoprenyl diphosphate + Salmonella enterica serotype O:39 O antigen (rxn57186)